Serine/threonine-protein phosphatase 2A complex, B56 delta variant
Organism: Homo sapiens
Complex Portal accession: CPX-26564
Assembly: Heterotrimer

Serine/threonine protein phosphatase complex with a central rle in maintaining cellular homeostasis. PP2A-B56 has been associated with maintenance of sister chromatid cohesion, regulation of kinetochore-microtubule attachment and with chromosome biorientation.

Properties: PP2A enzymes consist of heterotrimeric phosphatases comprise an elongated scaffolding “A” subunit, a catalytic “C” subunit, and a substrate-determining regulatory “B” subunit. The C subunit anchors at the C-terminal region of the A subunit, with its carboxyl-terminus sandwiched between the A and B subunits. The B subunit interacts with the N-terminal region of the A subunit.

Gene Ontology: protein phosphatase type 2A complex (GO:0000159); protein serine/threonine phosphatase activity (GO:0004722)

Components:
PPP2R1A (Serine/threonine-protein phosphatase 2A 65 kDa regulatory subunit A alpha isoform, UniProt P30153), 1 copy
PPP2CA (Serine/threonine-protein phosphatase 2A catalytic subunit alpha isoform, UniProt P67775), 1 copy
PPP2R5D (Serine/threonine-protein phosphatase 2A 56 kDa regulatory subunit delta isoform, UniProt Q14738), 1 copy

Disease: An autosomal dominant intellectual developmental disorder that has material basis in an autosomal dominant mutation of the PPP2R5D gene on chromosome 6p21.1 [MONDO:0014602].
EC: 3.1.3.16
Rhea reactions: RHEA:20629, RHEA:47004
Reactome: R-HSA-196206
PDB structures: 8U1X
Evidence: physical interaction evidence used in manual assertion (ECO:0000353); emdb:EMD-41837
References: PMID 38150499